hsa-miR-193;hsa-miR-193a
Organism: Homo sapiens
Identifier: MIMAT0000459

Regulation collected from pathway and interaction resources:
RXRA (Retinoic acid receptor RXR-alpha) represses transcription of hsa-miR-193;hsa-miR-193a [TransmiR; PMID 21670079, 24963038]
E2F6 (Transcription factor E2F6) represses transcription of hsa-miR-193;hsa-miR-193a [TransmiR; PMID 25545504]
HIF1A (Hypoxia-inducible factor 1-alpha) induces transcription of hsa-miR-193;hsa-miR-193a [TransmiR; PMID 25129238]
MAX (Protein max) represses transcription of hsa-miR-193;hsa-miR-193a [TransmiR; PMID 21670079]
TP63 (Tumor protein 63) represses transcription of hsa-miR-193;hsa-miR-193a [TransmiR; PMID 21436470]
TP73 (Tumor protein p73) induces transcription of hsa-miR-193;hsa-miR-193a [TransmiR; PMID 21436470]